A biochemical reaction

Equation:
ATP + Acetate <=> ADP + Acetyl phosphate

Compounds:
ATP (C00002, C10H16N5O13P3)
ADP (C00008, C10H15N5O10P2)
Acetate (C00033, C2H4O2)
Acetyl phosphate (C00227, C2H5O5P)

Substrate-product pairs:
ATP / ADP (RC00002)
Acetate / Acetyl phosphate (RC00043)

Pathways:
Taurine and hypotaurine metabolism (map00430)
Pyruvate metabolism (map00620)
Methane metabolism (map00680)
Other carbon fixation pathways (map00720)
Metabolic pathways (map01100)
Microbial metabolism in diverse environments (map01120)
Carbon metabolism (map01200)

Modules:
Methanogenesis, acetate => methane (M00357)
Phosphate acetyltransferase-acetate kinase pathway, acetyl-CoA => acetate (M00579)

Name of this reaction: ATP:acetate phosphotransferase
KEGG reaction R00315

Enzymes:
acetate kinase (EC 2.7.2.1)
propionate kinase (EC 2.7.2.15)

Orthologs:
acetate kinase (ackA, K00925): E. coli ackA

Cross-references:
RHEA: 11355
